EC 1.6.5.7: 2-hydroxy-1,4-benzoquinone reductase (BRENDA)
Synonyms: 1,2,4-trihydroxybenzene:NAD+ oxidoreductase, hydroxybenzoquinone reductase
KEGG pathways: Aminobenzoate degradation; Chlorocyclohexane and chlorobenzene degradation; Microbial metabolism in diverse environments
MetaCyc pathways: 2,4,5-trichlorophenoxyacetate degradation; 4-nitrophenol degradation II

Protein in Burkholderia cepacia: studied in [Zaborina 1998]
Substrates and products in Burkholderia cepacia: 2-hydroxy-[1,4]-benzoquinone + NADH <=> 1,2,4-trihydroxybenzene + NAD+ [Zaborina 1998]; 5-chloro-2-hydroxy-[1,4]-benzoquinone + NADH <=> 5-chloro-1,2,4-trihydroxybenzene + NAD+ [Zaborina 1998]
Cofactors in Burkholderia cepacia: FMN [Zaborina 1998]
Specific activity in Burkholderia cepacia: 3 µmol/min/mg (with succinate as carbon source) [Zaborina 1998]; 68 µmol/min/mg (after induction with 2,4,5-trichlorophenoxyacetic acid) [Zaborina 1998]
Subunits in Burkholderia cepacia: dimer (2 * 22000, SDS-PAGE) [Zaborina 1998]
Molecular weight in Burkholderia cepacia: 22000 Da (2 * 22000, SDS-PAGE) [Zaborina 1998]; 50000 Da (gel filtration, Sephacryl S100) [Zaborina 1998]
Purification in Burkholderia cepacia: 3-step purification, 27fold enrichment [Zaborina 1998]
Names used in Burkholderia cepacia: hydroxybenzoquinone reductase [Zaborina 1998]

Protein in Burkholderia sp.: studied in [Takenaka 2011]
Substrates and products in Burkholderia sp.: 2-hydroxy-[1,4]-benzoquinone + NADH -> 1,2,4-trihydroxybenzene + NAD+ [Takenaka 2011]; the purified enzyme shows a broad substrate specificity toward benzoquinones converting them to the corresponding 1,4-benzenediols [Takenaka 2011]
Cofactors in Burkholderia sp.: NADH [Takenaka 2011]
Function in Burkholderia sp.: metabolism (iron-containing superoxide dismutase and 2-hydroxy-1,4-benzoquinone reductase together with 1,2,4-trihydroxybenzene 1,2-dioxygenase convert 1,2,4-trihydroxybenzene to maleylacetic acid) [Takenaka 2011]

Protein in Burkholderia cepacia AC1100: studied in [Zaborina 1998]
Substrates and products in Burkholderia cepacia AC1100: 2-hydroxy-[1,4]-benzoquinone + NADH <=> 1,2,4-trihydroxybenzene + NAD+ [Zaborina 1998]; 5-chloro-2-hydroxy-[1,4]-benzoquinone + NADH <=> 5-chloro-1,2,4-trihydroxybenzene + NAD+ [Zaborina 1998]

Protein in Burkholderia sp. AK-5: studied in [Takenaka 2011]
Substrates and products in Burkholderia sp. AK-5: 2-hydroxy-[1,4]-benzoquinone + NADH -> 1,2,4-trihydroxybenzene + NAD+ [Takenaka 2011]; the purified enzyme shows a broad substrate specificity toward benzoquinones converting them to the corresponding 1,4-benzenediols [Takenaka 2011]

References:
[Zaborina 1998] Zaborina, O.; Daubaras, D.L.; Zago, A.; Xun, L.; Saido, K; Klem, T.; Nikolic, D.; Chakrabarty, A.M. Novel pathway for conversion of chlorohydroxyquinol to maleylacetate in Burkholderia cepacia AC1100 (1998), J. Bacteriol., 180, 4667-4675.
[Takenaka 2011] Takenaka, S.; Koshiya, J.; Okugawa, S.; Takata, A.; Murakami, S.; Aoki, K. Fe-superoxide dismutase and 2-hydroxy-1,4-benzoquinone reductase preclude the auto-oxidation step in 4-aminophenol metabolism by Burkholderia sp. strain AK-5 (2011), Biodegradation, 22, 1-11.